Curated chemical-gene interactions, Comparative Toxicogenomics Database
Organism: Rattus

The compound results in decreased expression of mRNA:
- APEX1, CAMK2D, CCNB1, CDK1, CMKLR1, CRK, CTSK, CYP51, ELOC, HMG1, HMGB2, HSP90AB1, HSPA5, HSPD1, IGFBP3, IL6ST, ITGB1, MAPK4, NFKB1, PCNA, PDLIM1, PTPN2, RBL2, RPA2, SLC7A3, SSRP1, VCAM1, YWHAZ (PMID 14674679)

The compound results in increased expression of mRNA:
- CCND1, CDKN1A, CDKN2B, CLU, DDR1, GPX3, GPX4, GPX5, GSTA4, GSTP2, GSTT1, HSP27, ID1, ID2, JUND, LTBP1, MGMT, MGST1, NFKBIA, POR, PSMA3L, PSMC1, PTPRN, TIMP3, TSHB (PMID 14674679)

The compound results in decreased phosphorylation of protein:
- AKT1, AKT2 (PMID 15978324)

The compound results in decreased expression of protein:
- CDK2, CDK4 (PMID 15978324)

The compound results in increased expression of protein:
- CDKN1A, TP53 (PMID 15978324)

Interactions in context:
- the compound results in decreased phosphorylation of and results in decreased activity of MAPK1 protein (PMID 15978324)
- the compound results in increased phosphorylation of and results in increased activity of MAPK14 protein (PMID 15978324)
- the compound results in decreased phosphorylation of and results in decreased activity of MAPK3 protein (PMID 15978324)

Compound: Butyrates (MeSH D002087)
